MNXR167212: FAD:protein FMN transferase

Reaction: L-threonyl-[protein] (MNXM1090235) + FAD (MNXM1364149) = FMN-L-threonyl-[protein] (MNXM1090236) + AMP (MNXM728294)
Not balanced or not checked.
EC numbers: 2.7.1.180 (FAD:protein FMN transferase)

The same reaction in each source database:
- Rhea 36847: L-threonyl-[protein] + FAD = FMN-L-threonyl-[protein] + AMP + H(+)
